Reaction catalysed:
- festuclavine + NAD(+) = 6,8-dimethyl-6,7-didehydroergoline + NADH + H(+)
Rhea reactions: festuclavine + NAD(+) = 6,8-dimethyl-6,7-didehydroergoline + NADH + H(+) (RHEA:34055)
Pathways recorded on its proteins:
- Alkaloid biosynthesis; ergot alkaloid biosynthesis (3)

Swiss-Prot proteins (3 in 2 organisms):
- Aspergillus fumigatus (strain ATCC MYA-4609 / CBS 101355 / FGSC A1100 / Af293) (Neosartorya fumigata): easG (Q4WZ69)
- Penicillium roqueforti (strain FM164): ifgF1 (W6QRI9), ifgF2 (W6Q1E9)

This is EC 1.5.1.44, festuclavine dehydrogenase.
Other names: festuclavine synthase
Class: Oxidoreductases (EC 1.-.-.-) > Acting on the CH-NH group of donors (EC 1.5.-.-) > With NAD(+) or NADP(+) as acceptor (EC 1.5.1.-)
Comments:
- The enzyme participates in the biosynthesis of fumigaclavine C, an ergot alkaloid produced by some fungi of the Trichocomaceae family.
- The reaction proceeds in vivo in the opposite direction to the one shown here.
